Selenocysteinyl-tRNA(Sec) biosynthesis in Mycobacterium avium (strain 104)

Class: Aminoacyl-tRNA biosynthesis

Sub-pathway: L-seryl-tRNA(Sec) from L-serine and tRNA(Sec)
Step 1 of 1: Serine--tRNA ligase, gene serS (MAV_0194), UniProt A0Q999, EC 6.1.1.11
  tRNA(Ser) + L-serine + ATP = L-seryl-tRNA(Ser) + AMP + diphosphate + H(+) [RHEA:12292]
  tRNA(Sec) + L-serine + ATP = L-seryl-tRNA(Sec) + AMP + diphosphate + H(+) [RHEA:42580]
  Location: Cytoplasm
  Evidence for the pathway: by sequence model
